glycerol dibiphytanyl glycerol tetraether lipid biosynthesis

Organisms with evidence: not recorded in this copy
Source: MetaCyc

Steps:
1. reaction without a stored equation (RXN-23586)

Identifier: PWY-8414
Synonyms: GDGT biosynthesis
Pathway class: Archaeal Lipid Biosynthesis
Expected taxonomic range: Archaea
